Potassium homeostasis Pavel (SEED subsystem)

Functional roles, each with the reactions it catalyses.

Potassium uptake protein TrkH
  H+ [outside] + K+ [inside] <=> H+ [inside] + K+ [outside] (rxn05596)
Potassium uptake protein, integral membrane component, KtrA
  H+ [outside] + K+ [inside] <=> H+ [inside] + K+ [outside] (rxn05596)
Potassium uptake protein, integral membrane component, KtrB
  H+ [outside] + K+ [inside] <=> H+ [inside] + K+ [outside] (rxn05596)
Trk system potassium uptake protein TrkG
  H+ [outside] + K+ [inside] <=> H+ [inside] + K+ [outside] (rxn05596)
Trk system potassium uptake protein trkA
  H+ [outside] + K+ [inside] <=> H+ [inside] + K+ [outside] (rxn05596)
Potassium-transporting ATPase A chain (EC 3.6.3.12) (TC 3.A.3.7.1)
  H2O [inside] + ATP [inside] + K+ [outside] => ADP [inside] + Phosphate [inside] + H+ [inside] + K+ [inside] (rxn10168)
Potassium-transporting ATPase B chain (EC 3.6.3.12) (TC 3.A.3.7.1)
  H2O [inside] + ATP [inside] + K+ [outside] => ADP [inside] + Phosphate [inside] + H+ [inside] + K+ [inside] (rxn10168)
Potassium-transporting ATPase C chain (EC 3.6.3.12) (TC 3.A.3.7.1)
  H2O [inside] + ATP [inside] + K+ [outside] => ADP [inside] + Phosphate [inside] + H+ [inside] + K+ [inside] (rxn10168)

Class: Experimental Subsystems